Fzd3 function in Cranial neural crest cells
Organism: Xenopus laevis, Xenopus tropicalis
Type: Gene Ontology causal activity model
Gene products: chn1.L, dvl1.L, fzd3.L, fzd7.L, mapk8, pes1.L, ptk7.L, rac1.L, rhoa.L, rock1.L, sdc4.L, tp53.L, wnt11.L, wnt4.L

Activities in causal order:
1. Wnt-protein binding, enabled by fzd3.L [curator inference from authoritative source: PMID 28427856]
   input: wnt4.L [PMID 28427856]
   occurs in: extracellular region [PMID 28427856]
   directly positively regulates (+) step 2 (fzd3.L Wnt receptor activity)
2. Wnt receptor activity, enabled by fzd3.L [biological aspect of ancestor: GO_REF:0000033]
   part of: non-canonical Wnt signaling pathway (occurs in cytosol) [PMID 28427856]
   is causally upstream of, positive effect (+) step 3 (pes1.L RNA binding) [curator inference from authoritative source: PMID  28427856]
3. RNA binding, enabled by pes1.L [biological aspect of ancestor, morpholino experiment: GO_REF:0000033, PMID 17727835]
   occurs in: nucleus
   is causally upstream of, negative effect (-) step 4 (tp53.L promoter-specific chromatin binding) [biological aspect of ancestor, morpholino experiment: GO_REF:0000033, PMID 17727835]
   is causally upstream of, positive effect (+) step 5 (neural crest cell migration) [morpholino experiment: PMID 17727835]
4. promoter-specific chromatin binding, enabled by tp53.L [morpholino experiment, sequence similarity: GO_REF:0000024, PMID 17727835]
   occurs in: nucleus [PMID 28427856]
   part of: positive regulation of transcription by RNA polymerase II [GO_REF:0000024, PMID 17727835]
5. neural crest cell migration
   occurs in: cranial neural crest [PMID  28427856]
6. Wnt-protein binding, enabled by fzd7.L [biological aspect of ancestor: GO_REF:0000033]
   input: wnt11.L [PMID 28427856]
   occurs in: extracellular region [PMID 28427856]
   is causally upstream of, positive effect (+) step 15 (fzd7.L Wnt receptor activity)
7. frizzled binding, enabled by wnt11.L [biological aspect of ancestor: GO_REF:0000033]
   input: fzd7.L [PMID 28427856]
   occurs in: extracellular region [PMID 28427856]
   is causally upstream of, positive effect (+) step 15 (fzd7.L Wnt receptor activity)
8. frizzled binding, enabled by dvl1.L [biological aspect of ancestor: GO_REF:0000033]
   input: fzd7.L [PMID 28427856]
   occurs in: cytosol [PMID 28427856]
   is causally upstream of, positive effect (+) step 15 (fzd7.L Wnt receptor activity)
9. positive regulation of transcription by RNA polymerase II
   occurs in: nucleus [PMID 28427856]
   is causally upstream of, negative effect (-) step 10 (apoptotic process) [morpholino experiment: PMID 17727835]
   is causally upstream of, positive effect (+) step 11 (cell population proliferation) [morpholino experiment: PMID 17727835]
10. apoptotic process
   occurs in: cranial neural crest [PMID  28427856]
11. cell population proliferation
   occurs in: cranial neural crest [PMID  28427856]
12. fibronectin binding, enabled by sdc4.L [biological aspect of ancestor: GO_REF:0000033]
   occurs in: extracellular region [PMID 28427856]
   directly negatively regulates (-) step 19 (rac1.L GTPase activity) [curator inference from authoritative source: PMID  28427856]
13. protein binding, enabled by sdc4.L [curator inference from authoritative source: PMID 28427856]
   input: dvl1.L [PMID 28427856]
   is causally upstream of step 15 (fzd7.L Wnt receptor activity)
14. obsolete coreceptor activity involved in Wnt signaling pathway, planar cell polarity pathway, enabled by ptk7.L [curator inference from authoritative source: PMID 28427856]
   directly regulates step 15 (fzd7.L Wnt receptor activity) [curator inference from authoritative source: PMID  28427856]
15. Wnt receptor activity, enabled by fzd7.L [biological aspect of ancestor: GO_REF:0000033]
   occurs in: cranial neural crest [PMID 28427856]
   part of: Wnt signaling pathway, planar cell polarity pathway (occurs in cranial neural crest) [PMID 28427856]
   directly positively regulates (+) step 16 (rhoa.L protein kinase binding)
16. protein kinase binding, enabled by rhoa.L [biological aspect of ancestor: GO_REF:0000033]
   is causally upstream of, positive effect (+) step 18 (chn1.L GTPase activator activity) [curator inference from authoritative source: PMID  28427856]; step 17 (rock1.L Rho-dependent protein serine/threonine kinase activity) [curator inference from authoritative source: PMID  28427856]
17. Rho-dependent protein serine/threonine kinase activity, enabled by rock1.L [biological aspect of ancestor: GO_REF:0000033]
   part of: Rho protein signal transduction [PMID 28427856]
   is causally upstream of or within, positive effect (+) contact inhibition [curator inference from authoritative source: PMID 28427856]; step 21 (cell migration) [curator inference from authoritative source: PMID  28427856]
18. GTPase activator activity, enabled by chn1.L [biological aspect of ancestor: GO_REF:0000033]
   directly negatively regulates (-) step 19 (rac1.L GTPase activity) [curator inference from authoritative source: PMID  28427856]
19. GTPase activity, enabled by rac1.L [biological aspect of ancestor: GO_REF:0000033]
   part of: Rac protein signal transduction [PMID 28427856]
   directly positively regulates (+) step 20 (mapk8 JUN kinase activity)
20. JUN kinase activity, enabled by mapk8 [biological aspect of ancestor: GO_REF:0000033]
   is causally upstream of or within, positive effect (+) contact inhibition [curator inference from authoritative source: PMID 28427856]; step 21 (cell migration) [curator inference from authoritative source: PMID  28427856]
21. cell migration
   occurs in: cranial neural crest [PMID  28427856]
Other statements:
- neural crest cell fate specification (occurs in neural plate border)